Reaction: (3E)-phycoerythrobilin (MNXM1100855) + an apo-[C-phycoerythrin beta-subunit] (MNXM148906) = a [C-phycoerythrin beta-subunit]-Cys48/Cys59-phycoerythrobilin (MNXM1563178)
Not balanced or not checked.
Compounds:
- (3E)-phycoerythrobilin (MNXM1100855; metacycM:CPD-17223), C33H36N4O6, charge -2, SMILES C=CC1=C(C)[C@@H](CC2=N/C(=C\C3=C(CCC(=O)[O-])C(C)=C(/C=C4\NC(=O)[C@H](C)\C4=C/C)N3)C(CCC(=O)[O-])=C2C)NC1=O
- an apo-[C-phycoerythrin beta-subunit] (MNXM148906; metacycM:Apo-beta-C-phycoerythrins), C3H5NOS*2, charge 0, SMILES [*]N[C@@H](CS)C([*])=O
- a [C-phycoerythrin beta-subunit]-Cys48/Cys59-phycoerythrobilin (MNXM1563178; metacycM:beta-C-phycoerythrins-PEB-48-59), C39H46N6O8S2*3, charge -2, SMILES [*]N[C@H]1CSC(C)C2=C(C)C(=O)N[C@H]2CC2=C(C)C(CCC(=O)[O-])=C(/C=C3\N=C(C[C@H]4NC(=O)C(=C4C)C(C)SC[C@@H](C([*])=O)N[*]C1=O)C(C)=C3CCC(=O)[O-])N2

The same reaction in each source database:
- MetaCyc: a [C-phycoerythrin beta-subunit]-Cys48/Cys59-phycoerythrobilin <= an apo-[C-phycoerythrin beta-subunit] + (3E)-phycoerythrobilin

Names: C-phycoerythrin beta-cysteine-48/59 phycoerythrobilin lyase
EC numbers: 4.4.1.40 (C-phycoerythrin beta-cysteine-48/59 phycoerythrobilin lyase)
Source identifiers: MetaCyc RXN-21268
MetaNetX MNXR193005
